Caption: Representation of the amyloidogenic pathway and Tau protein hyperphosphorylation. The formation of β-amyloid plaques (amyloidogenic pathway) occurs in the cell membrane and is due to the cleavage of APP by β-secretase, which gives rise to two products: a soluble APP fragment (sAPPβ), which is released into the extracellular space and a membrane-anchored C-terminal fragment (C99). This is later cleaved by γ-secretase, originating APP intracellular domain (AICD) and Aβ peptides, that further forms oligomers and, eventually, accumulate in Aβ plaques. The formation of neurofibrillary tangles (hyperphosphorylation of Tau protein) occurs due to hyperphosphorylation of Tau protein, which loses affinity for microtubules and thus causes their disintegration in AD.
Paper: New RNA-Based Breakthroughs in Alzheimer’s Disease Diagnosis and Therapeutics. Micaela Riscado, et al. Pharmaceutics. 2021 Sep;13(9):1397. PMC8471423, F3
Pathway figure: New RNA-Based Breakthroughs in Alzheimer’s Disease Diagnosis and Therapeutics
